Large conductance calcium-activated potassium channel alpha subunit isoform B (gene Kcnma1, UniProt Q5G272, BMDBP02614)

Organism: Bos taurus
Type: enzyme
General function: Replication, recombination and repair

Associated metabolites:
Potassium